EC 1.14.13.33: 4-hydroxybenzoate 3-monooxygenase [NAD(P)H] (BRENDA)
Synonyms: 4-hydroxybenzoate 3-hydroxylase, 4-hydroxybenzoate 3-monooxygenase (NAD(P)H), 4-hydroxybenzoate 3-monooxygenase (NAD(P)H2), 4-hydroxybenzoate-3-hydroxylase, 4HB 3-hydroxylase, oxygenase, 4-hydroxybenzoate 3-mono- (reduced nicotinamide adenine dinucleotide (phosphate))
BRENDA pathways: 4-hydroxymandelate degradation; aerobic toluene degradation
KEGG pathways: Benzoate degradation; Microbial metabolism in diverse environments
MetaCyc pathways: 4-chlorobenzoate degradation; 4-coumarate degradation (aerobic); 4-hydroxymandelate degradation; 4-methylphenol degradation to protocatechuate; bisphenol A degradation; polybrominated dihydroxylated diphenyl ethers biosynthesis; spongiadioxin C biosynthesis

Fujii, T.; Kaneda, T. Purification and properties of NADH/NADPH-dependent p-hydroxybenzoate hydroxylase from Corynebacterium cyclohexanicum (1985), Eur. J. Biochem., 147, 97-104.
Organisms: Corynebacterium cyclohexanicum
Substrates and products: 4-hydroxybenzoate + NAD(P)H + O2 -> 3,4-dihydroxybenzoate + NAD(P)+ + H2O (enzyme is highly specific for 4-hydroxybenzoate, but uses NADH and NADPH at approximately equal rates); 4-hydroxybenzoate + NADH + H+ + O2 <=> 3,4-dihydroxybenzoate + NAD+ + H2O
Cofactors: FAD (flavoprotein, 0.8 FAD per enzyme molecule); NADH; NADPH
Metals and ions: Mg2+ (required for full activity in low concentrations of phosphate buffer, most effective at 5 mM)
Inhibitors (-): 2,4-Dihydroxybenzoate (over 70% inhibition at 10 mM); 2,5-Dihydroxybenzoate (over 70% inhibition at 10 mM); 2-Hydroxybenzoate (over 70% inhibition at 10 mM); 3-hydroxybenzoate; 4-Aminobenzoate (over 70% inhibition at 10 mM); 4-Fluorobenzoate; Cl- (non-competitive)
Ki: 0.029-0.045 mM for Cl-
KM: 0.035 mM for 4-hydroxybenzoate; 0.045 mM for NADH (pH 7.0-8.4); 0.063-0.17 mM for NADPH (Km increases as pH rises from 7.0 to 8.4)
Specific activity: 30.5 µmol/min/mg (NADPH)
Localisation: soluble
Subunits: monomer (1 * 47000, PAGE of native and denatured enzyme)
Molecular weight: 47000 Da (PAGE of native and denatured enzyme)
pH optimum: 7.1 (NADPH); 7.8 (NADH)
pH range: 6.2-8.8 (pH 6.2: about 50% of activity maximum, pH 8.8: about 70% of activity maximum, NADPH); 6.5-8.8 (50% of activity maximum at pH 6.5 and pH 8.8, NADH)
Temperature optimum: 50 °C
pH stability: 4.3-8.5 (4°C, 24 h, stable)
Thermal stability: 60 °C (10 min, stable); 65 °C (rapid inactivation above, p-hydroxybenzoate protects against heat inactivation)
Storage: -20°C, several months

Peres, C.M.; Russ, R.; Lenke, H.; Agathos, S.N. Biodegradation of 4-nitrobenzoate, 4-aminobenzoate and their mixtures: new strains, unusual metabolites and insights into pathway regulation (2001), FEMS Microbiol. Ecol., 37, 151-159.
Organisms: Burkholderia cepacia, Burkholderia cepacia PB4, no activity in Ralstonia paucula
Substrates and products: 4-hydroxybenzoate + NAD(P)H + O2 -> 3,4-dihydroxybenzoate + NAD(P)+ + H2O (after growth on 4-aminobenzoate) [Burkholderia cepacia, Burkholderia cepacia PB4]
Specific activity: 0.12 µmol/min/mg (crude cell extract) [Burkholderia cepacia]

Kasai, D.; Fujinami, T.; Abe, T.; Mase, K.; Katayama, Y.; Fukuda, M.; Masai, E. Uncovering the protocatechuate 2,3-cleavage pathway genes (2009), J. Bacteriol., 191, 6758-6768.
Organisms: Paenibacillus sp.
Substrates and products: 4-hydroxybenzoate + NAD(P)H + O2 -> protocatechuate + NAD(P)+ + H2O
Cofactors: NADH; NADPH
Specific activity: 0.36 µmol/min/mg (for 4-hydroxybenzoate in the presence of NADPH); 0.47 µmol/min/mg (for 4-hydroxybenzoate in the presence of NADH)
Subunits: x * 41000, SDS-PAGE
Molecular weight: 41000 Da (x * 41000, SDS-PAGE)
Cloning: praI gene expressed in Escherichia coli BL21(DE3) cells harboring pETI23
Names used: 4HB 3-hydroxylase

Wang, J.-Y.; Zhou, L.; Chen, B.; Sun, S.; Zhang, W.; Li, M.; Tang, H.; Jiang, B.-L.; Tang, J.L.; He, Y.-W. A functional 4-hydroxybenzoate degradation pathway in the phytopathogen Xanthomonas campestris is required for full pathogenicity (2015), Sci. Rep., 5, 18456 .
Organisms: Xanthomonas campestris pv. campestris
Protein: pobA (Q8PDI2)
Substrates and products: 4-hydroxybenzoate + NAD(P)H + H+ + O2 -> 3,4-dihydroxybenzoate + NAD(P)+ + H2O
Function: metabolism (the enzyme is involved in the degradation of 4-hydroxybenzoate. The 4-hydroxybenzoate degradation pathway is required for full pathogenicity of Xanthomonas campestris pv. campestris in radish)
Expression: up-regulated (expression is induced by 4-hydroxybenzoate via the transcriptional activator, PobR)
Names used: 4-HBA 3-hydroxylase; 4-HBA 3-monooxygenase; PobA; Xcc0356

Westphal, A.H.; Tischler, D.; Heinke, F.; Hofmann, S.; Groening, J.A.D.; Labudde, D.; van Berkel, W.J.H. Pyridine nucleotide coenzyme specificity of p-hydroxybenzoate hydroxylase and related flavoprotein monooxygenases (2018), Front. Microbiol., 9, 3050 .
Organisms: Cupriavidus pinatubonensis, Rhodococcus opacus, Rhodococcus opacus 557, Rhodococcus rhodnii, Rhodococcus rhodnii 135
Protein: Q46R66 (Cupriavidus necator or Ralstonia eutropha) [Cupriavidus pinatubonensis]; A0A0U1URQ7 [Rhodococcus opacus, Rhodococcus opacus 557]; A0A0U1URV4 [Rhodococcus rhodnii, Rhodococcus rhodnii 135]
Natural substrates and products: 4-hydroxybenzoate + NADH + H+ + O2 -> 3,4-dihydroxybenzoate + NAD+ + H2O [Cupriavidus pinatubonensis, Rhodococcus rhodnii, Rhodococcus rhodnii 135]; 4-hydroxybenzoate + NADH + H+ + O2 -> 3,4-dihydroxybenzoate + NAD+ + H2O (preferred substrates) [Rhodococcus opacus, Rhodococcus opacus 557]; 4-hydroxybenzoate + NADPH + H+ + O2 -> 3,4-dihydroxybenzoate + NADP+ + H2O [Cupriavidus pinatubonensis, Rhodococcus opacus, Rhodococcus opacus 557]
Substrates and products: enzyme PHBHRo shows a clear preference for NADH compared to NADPH [Rhodococcus opacus, Rhodococcus opacus 557]; enzyme PHBHRr shows a clear preference for NADH compared to NADPH [Rhodococcus rhodnii, Rhodococcus rhodnii 135]
Cofactors: FAD (the enzyme is a flavoprotein) [Cupriavidus pinatubonensis, Rhodococcus opacus, Rhodococcus rhodnii]; NADH (PHBH and related enzymes lack a canonical NAD(P)H-binding domain enzyme PHBHRr shows a clear preference for NADH) [Rhodococcus rhodnii]; NADH (PHBH and related enzymes lack a canonical NAD(P)H-binding domain. Enzyme PHBHRo shows a clear preference for NADH, PHBHRo1CP contains the NADH-preferring sequence motif 32-ESRTREEVEGT. NADH is preferred over NADPHs) [Rhodococcus opacus]; NADH (PHBH and related enzymes lack a canonical NAD(P)H-binding domain. NAD(P)H-dependent PHBHCn1) [Cupriavidus pinatubonensis]; NADPH (NADH is preferred before NADPH) [Rhodococcus opacus]; NADPH (PHBH and related enzymes lack a canonical NAD(P)H-binding domain. NAD(P)H-dependent PHBHCn1) [Cupriavidus pinatubonensis]
KM: 0.0194 mM for 4-hydroxybenzoate (pH 7.5, 30°C, recombinant enzyme PHBHCn1, via UV/VIS-NAD(P)H consumption determination, with NADPH) [Cupriavidus pinatubonensis]; 0.0202 mM for 4-hydroxybenzoate (pH 7.5, 30°C, recombinant enzyme PHBHCn1, via UV/VIS-NAD(P)H consumption determination, with NADH) [Cupriavidus pinatubonensis]; 0.0204 mM for 4-hydroxybenzoate (pH 7.5, 30°C, recombinant enzyme PHBHCn1, via product determination per HPLC, with NADPH) [Cupriavidus pinatubonensis]; 0.0304 mM for 4-hydroxybenzoate (pH 7.5, 30°C, recombinant enzyme PHBHRo1CP, via UV/VIS-NAD(P)H consumption determination) [Rhodococcus opacus]; 0.035 mM for 4-hydroxybenzoate (pH 7.5, 30°C, recombinant enzyme PHBHRo1CP, via UV/VIS-NAD(P)H consumption determination, with NADPH) [Rhodococcus opacus]; 0.0397 mM for NADH (pH 7.5, 30°C, recombinant enzyme PHBHRo1CP, via UV/VIS-NAD(P)H consumption determination) [Rhodococcus opacus]; 0.042 mM for 4-hydroxybenzoate (pH 7.5, 30°C, recombinant enzyme PHBHRo1CP, via product determination per HPLC, with NADPH) [Rhodococcus opacus]; 0.0498 mM for NADH (pH 7.5, 30°C, recombinant enzyme PHBHCn1, via UV/VIS-NAD(P)H consumption determination) [Cupriavidus pinatubonensis]; 0.0499 mM for 4-hydroxybenzoate (pH 7.5, 30°C, recombinant enzyme PHBHRo1CP, via product determination per HPLC) [Rhodococcus opacus]; 0.146 mM for NADPH (pH 7.5, 30°C, recombinant enzyme PHBHCn1, UV/VIS-NAD(P)H consumption determination) [Cupriavidus pinatubonensis]; 0.153 mM for NADPH (pH 7.5, 30°C, recombinant enzyme PHBHRo1CP, UV/VIS-NAD(P)H consumption determination) [Rhodococcus opacus]; 0.193 mM for 4-hydroxybenzoate (pH 7.5, 30°C, recombinant enzyme PHBHCn1, via product determination per HPLC, with NADH) [Cupriavidus pinatubonensis]
kcat: 4.6 s-1 for 4-hydroxybenzoate (pH 7.5, 30°C, recombinant enzyme PHBHCn1, via product determination per HPLC, with NADPH) [Cupriavidus pinatubonensis]; 6.5 s-1 for 4-hydroxybenzoate (pH 7.5, 30°C, recombinant enzyme PHBHCn1, via UV/VIS-NAD(P)H consumption determination, with NADPH) [Cupriavidus pinatubonensis]; 6.8 s-1 for 4-hydroxybenzoate (pH 7.5, 30°C, recombinant enzyme PHBHCn1, via product determination per HPLC, with NADH) [Cupriavidus pinatubonensis]; 7.6 s-1 for 4-hydroxybenzoate (pH 7.5, 30°C, recombinant enzyme PHBHCn1, via UV/VIS-NAD(P)H consumption determination, with NADH) [Cupriavidus pinatubonensis]; 8.7 s-1 for 4-hydroxybenzoate (pH 7.5, 30°C, recombinant enzyme PHBHRo1CP, via UV/VIS-NAD(P)H consumption determination, with NADPH) [Rhodococcus opacus]; 9.4 s-1 for NADH (pH 7.5, 30°C, recombinant enzyme PHBHCn1, via UV/VIS-NAD(P)H consumption determination) [Cupriavidus pinatubonensis]; 9.6 s-1 for 4-hydroxybenzoate (pH 7.5, 30°C, recombinant enzyme PHBHRo1CP, via product determination per HPLC, with NADPH) [Rhodococcus opacus]; 12.9 s-1 for 4-hydroxybenzoate (pH 7.5, 30°C, recombinant enzyme PHBHRo1CP, via UV/VIS-NAD(P)H consumption determination, with NADH) [Rhodococcus opacus]; 15 s-1 for NADPH (pH 7.5, 30°C, recombinant enzyme PHBHRo1CP, UV/VIS-NAD(P)H consumption determination) [Rhodococcus opacus]; 15.3 s-1 for NADH (pH 7.5, 30°C, recombinant enzyme PHBHRo1CP, via UV/VIS-NAD(P)H consumption determination) [Rhodococcus opacus]; 16.8 s-1 for 4-hydroxybenzoate (pH 7.5, 30°C, recombinant enzyme PHBHRo1CP, via product determination per HPLC, with NADH) [Rhodococcus opacus]
kcat/KM: 73.1 mM-1 s-1 for 4-hydroxybenzoate (pH 7.5, 30°C, recombinant enzyme PHBHCn1, via product determination per HPLC, with NADH) [Cupriavidus pinatubonensis]; 98.04 mM-1 s-1 for NADPH (pH 7.5, 30°C, recombinant enzyme PHBHRo1CP, UV/VIS-NAD(P)H consumption determination) [Rhodococcus opacus]; 188.8 mM-1 s-1 for NADH (pH 7.5, 30°C, recombinant enzyme PHBHCn1, via UV/VIS-NAD(P)H consumption determination) [Cupriavidus pinatubonensis]; 225.5 mM-1 s-1 for 4-hydroxybenzoate (pH 7.5, 30°C, recombinant enzyme PHBHCn1, via product determination per HPLC, with NADPH) [Cupriavidus pinatubonensis]; 228.6 mM-1 s-1 for 4-hydroxybenzoate (pH 7.5, 30°C, recombinant enzyme PHBHRo1CP, via product determination per HPLC, with NADPH) [Rhodococcus opacus]; 248.6 mM-1 s-1 for 4-hydroxybenzoate (pH 7.5, 30°C, recombinant enzyme PHBHRo1CP, via UV/VIS-NAD(P)H consumption determination, with NADPH) [Rhodococcus opacus]; 335.1 mM-1 s-1 for 4-hydroxybenzoate (pH 7.5, 30°C, recombinant enzyme PHBHCn1, via UV/VIS-NAD(P)H consumption determination, with NADPH) [Cupriavidus pinatubonensis]; 336.7 mM-1 s-1 for 4-hydroxybenzoate (pH 7.5, 30°C, recombinant enzyme PHBHRo1CP, via product determination per HPLC) [Rhodococcus opacus]; 376.2 mM-1 s-1 for 4-hydroxybenzoate (pH 7.5, 30°C, recombinant enzyme PHBHCn1, via UV/VIS-NAD(P)H consumption determination, with NADH) [Cupriavidus pinatubonensis]; 385.4 mM-1 s-1 for NADH (pH 7.5, 30°C, recombinant enzyme PHBHRo1CP, via UV/VIS-NAD(P)H consumption determination) [Rhodococcus opacus]; 424.3 mM-1 s-1 for 4-hydroxybenzoate (pH 7.5, 30°C, recombinant enzyme PHBHRo1CP, via UV/VIS-NAD(P)H consumption determination) [Rhodococcus opacus]
Function: evolution (amino acid sequences of NADH-preferring PHBHs of putative PHBHs identified in currently available bacterial genomes, phylogenetic analysis, overview. The pyridine nucleotide coenzyme specificity of PHBH emerged through adaptive evolution, and the NADH-preferring enzymes are the older versions of PHBH. Structural comparison and distance tree analysis of group A flavoprotein monooxygenases indicates that a similar protein segment as being responsible for the pyridine nucleotide coenzyme specificity of PHBH is involved in determining the pyridine nucleotide coenzyme specificity of the other group A members. Evolutionary rate calculation. Among the actinobacterial sequences presently available, most comprise the NADH-preferring fingerprint. However, Mycobacteria have a mixed type motif, often the first or both arginine(s) of the NADH-fingerprint are present but the remaining part is lacking. In addition, many mycobacterial sequences have parts of the NADPH-preferring fingerprint, especially, x(D/E)YVL(G/S)R) [Cupriavidus pinatubonensis, Rhodococcus opacus, Rhodococcus rhodnii]; energy profiling from enzyme protein structure is realized by means of a coarse-grained residue-level pair potential function modeling, overview [Cupriavidus pinatubonensis, Rhodococcus opacus, Rhodococcus rhodnii]
Source tissue: culture growth with 4-hydroxybenzoate as sole source of carbon and energy [Rhodococcus opacus, Rhodococcus rhodnii]
Subunits: PHBH and related enzymes lack a canonical NAD(P)H-binding domain [Cupriavidus pinatubonensis, Rhodococcus opacus, Rhodococcus rhodnii]
pH optimum: 7.5 (assay at) [Cupriavidus pinatubonensis, Rhodococcus opacus, Rhodococcus rhodnii]
Temperature optimum: 30 °C (assay at) [Cupriavidus pinatubonensis, Rhodococcus opacus, Rhodococcus rhodnii]
Cloning: gene pobA, DNA and amino acid sequence determination and analysis and tree, sequence comparisons and phylogenetic analysis, recombinant expression of optimized enzyme, subcloning in Escherichia coli strain DH5alpha [Rhodococcus opacus, Rhodococcus rhodnii]; gene Reut_B5020, DNA sequence comparisons and phylogenetic analysis and tree, recombinant expression of the codon-optimized gene in Acinetobacter sp. ADP1 [Cupriavidus pinatubonensis]
Names used: NAD(P)H-dependent PHBHCn1 [Cupriavidus pinatubonensis]; NADPH-dependent PHBH (UniProt) [Rhodococcus opacus]; p-hydroxybenzoate hydroxylase [Cupriavidus pinatubonensis, Rhodococcus opacus, Rhodococcus rhodnii]; PHBH [Cupriavidus pinatubonensis, Rhodococcus opacus, Rhodococcus rhodnii]; PHBHCn1 [Cupriavidus pinatubonensis]; PHBHRo [Rhodococcus opacus]; PHBHRo1CP [Rhodococcus opacus]; PHBHRr [Rhodococcus rhodnii]; PobA [Rhodococcus opacus, Rhodococcus rhodnii]; Reut_B5020 [Cupriavidus pinatubonensis]

Kuatsjah, E.; Johnson, C.; Salvachua, D.; Werner, A.; Zahn, M.; Szostkiewicz, C.; Singer, C.; Dominick, G.; Okekeogbu, I.; Haugen, S.; Woodworth, S.; Ramirez, K.; Giannone, R.; Hettich, R.; McGeehan, J.; Beckham, G. Debottlenecking 4-hydroxybenzoate hydroxylation in Pseudomonas putida KT2440 improves muconate productivity from p-coumarate (2022), Metab. Eng., 70, 31-42 .
Organisms: Paenibacillus sp. JJ-1b, Pseudomonas putida
Protein: praI (C4TP09) [Paenibacillus sp. JJ-1b]; pobA (Q9R9T1) [Pseudomonas putida]
Natural substrates and products: 4-hydroxybenzoate + NADH + H+ + O2 -> 3,4-dihydroxybenzoate + NAD+ + H2O [Pseudomonas putida, Paenibacillus sp. JJ-1b]; 4-hydroxybenzoate + NADPH + H+ + O2 -> 3,4-dihydroxybenzoate + NADP+ + H2O [Pseudomonas putida, Paenibacillus sp. JJ-1b]
Cofactors: enzyme PraI can use NADPH and also efficiently utilizes NADH at roughly half the catalytic efficiency [Paenibacillus sp. JJ-1b]; strict preference of NADPH for PobA [Pseudomonas putida]; NADH [Paenibacillus sp. JJ-1b]; NADPH [Pseudomonas putida, Paenibacillus sp. JJ-1b]
Function: the X-ray crystal structure of PraI is solved and reveals absolute conservation of the active site architecture to other PHBH structures despite their differing cofactor preferences [Paenibacillus sp. JJ-1b]; physiological function (the transformation of 4-hydroxybenzoate (4-HBA) to protocatechuate (PCA) is catalyzed by flavoprotein oxygenases known as para-hydroxybenzoate-3-hydroxylases (PHBHs)) [Pseudomonas putida, Paenibacillus sp. JJ-1b]
Variants: in Pseudomonas putida KT2440 strains engineered to convert lignin-related aromatic compounds to muconic acid (MA), PHBH activity is rate-limiting, as indicated by the accumulation of 4-HBA, which ultimately limits MA productivity. Replacement of PobA, the native Pseudomonas putida PHBH, with PraI, a PHBH from Paenibacillus sp. JJ-1b with a broader nicotinamide cofactor preference, can alleviate this bottleneck [Paenibacillus sp. JJ-1b]; in Pseudomonas putida KT2440 strains engineered to convert lignin-related aromatic compounds to muconic acid (MA), PHBH activity is rate-limiting, as indicated by the accumulation of 4-hydroxybenzoate (4-HBA), which ultimately limits MA productivity. Replacement of PobA, the native Pseudomonas putida PHBH, with PraI, a PHBH from Paenibacillus sp. JJ-1b with a broader nicotinamide cofactor preference, can alleviate this bottleneck. Comparison of three Pseudomonas putida strains engineered to produce MA from p-coumarate (pCA), showing that expression of praI leads to lower 4-HBA accumulation and decreased NADP+/NADPH ratios relative to strains harboring pobA, indicative of a relieved 4-HBA bottleneck due to increased NADPH availability. In bioreactor cultivations, a strain exclusively expressing praI achieved a titer of 40 g/l MA at 100% molar yield and a productivity of 0.5 g/l/h [Pseudomonas putida]
Cloning: gene praI, functional recombinant expression in different strains of Pseudomonas putida replacing the endogenous gene pobA that encodes a PHBH enzyme [Paenibacillus sp. JJ-1b]
Names used: para-hydroxybenzoate-3-hydroxylases [Pseudomonas putida, Paenibacillus sp. JJ-1b]; PHBH [Pseudomonas putida, Paenibacillus sp. JJ-1b]; PobA [Pseudomonas putida]; PRAI [Paenibacillus sp. JJ-1b]